A lipid-related gene of Caenorhabditis elegans (LIPID MAPS Proteome Database).

Similarity: Belongs to the AB hydrolase superfamily. Lipase family.
GO function: hydrolase activity, acting on ester bonds (IEA)
GO process: lipid catabolic process (IEA)
GO component: lysosome (IDA)
Domains: Alpha/Beta hydrolase fold; Alpha/beta hydrolase fold-1; Lipase, eukaryotic; Partial AB-hydrolase lipase domain

Together, these records describe lipl-3, Protein LIPL-3 (Caenorhabditis elegans).